hsa-mir-210-3p
Type: microRNA
Organism: Homo sapiens
Identifier: URS000055128B_9606

Targets:
- hsa-mir-210-3p (microRNA) represses the expression of SPRED2 by post transcriptional regulation. PMID 26254226